Schematic diagram depicting possible mechanisms involved in the anti-fibrotic effect of melatonin and PAA
Combined melatonin and poricoic acid A inhibits renal fibrosis through modulating the interaction of Smad3 and β-catenin pathway in AKI-to-CKD continuum. Dan-Qian Chen, et al. Ther Adv Chronic Dis. 2019;10:2040622319869116. PMC6696851, F8

Schematic diagram depicting possible mechanisms involved in the anti-fibrotic effect of melatonin and PAA. Renal IRI activated TGF-β signaling and caused renal fibrosis. Treatment with both melatonin and PAA simultaneously inhibit renal fibrosis, but the underlying mechanisms are totally different. Melatonin treatment targets multiple downstream mediators of TGF-β signaling, including Smad2, Smad3, Smad4, Smad7, PI3K, ERK1/2, and p38, while PAA treatment attenuates renal fibrosis by selectively inhibiting Smad3 phosphorylation via disturbing the interactions of Smad3 with TGFβRI and SARA. Interestingly, PAA treatment can enhance the inhibitory effects of melatonin on Smad2 and Smad3 phosphorylation. Besides, PAA has greater inhibitory effects than melatonin on the activation of Wnt/β-catenin signaling and downstream target genes.IRI, ischemia-reperfusion injury; PAA, poricoic acid A; PAI-1, plasminogen activator inhibitor-1; SARA, Smad anchor for receptor activation; TGF-β, transforming growth factor-β, TGFβRI, transforming growth factor-β receptor II.

Text mining of the figure suggests these Homo sapiens genes: WNT1, SMAD3, SMAD2, CTNNB1, SMAD7, LRP6, LRP5, TGFBI
